Kinetic measurements of one enzymatic reaction
Oryza sativa: Acyltransferases (EC 2.3.1), THT2 (Q8LMI4). Source: Evolutionarily Distinct BAHD N-Acyltransferases Are Responsible for Natural Variation of Aromatic Amine Conjugates in Rice (PMID 27354554).
  forward direction; tissue seed; rate law Michaelis-Menten; recombinant; pH 7.4, 37 °C; kcat 1.26 ± 0.34 s^-1, Km(Feruloyl-CoA) 0.001837 ± 0.000607 M, concentration(Feruloyl-CoA) 0 to 0.0005 M, kcat/Km(Feruloyl-CoA) 1000 M^-1 s^-1, concentration(Tryptamine) 0.0004 M

Reaction: Tryptamine + Feruloyl-CoA <-> Coenzyme A + N-Feruloyltryptamine (SABIO-RK)